Chgb (MGI:MGI:88395)
GO-CAM causal activity model. Organism: Mus musculus.
Gene products: Chgb

Activities:
1. chloride channel activity, enabled by Chgb [PMID 30456382]
   occurs in: secretory granule membrane [PMID 30456382]
   part of: inorganic anion transport [PMID 30456382]